Organism: Shewanella halifaxensis HAW-EB4
Source: RegPrecise 3
Regulator type: Transcription factor
Regulation mode: repressor (activator)
Size: 42 genes in 24 operons
Method: comparative genomics reconstruction; positions are relative to the first gene's start codon

Regulated operons:
Operon Sfri_0810-Sfri_0811-Sfri_0812
  Site: TAATGTAAATCATTCTCATTT at -100 (score 5.7)
  Sfri_0810 (Shal_3528): Hypothetical protein
  Sfri_0811 (Shal_3527): Imelysin peptidase family lipoprotein
  Sfri_0812 (Shal_3526): Protein of unknown function DUF1111
Operon Shal_2698
  Site: TAACGATAATGATTTTCATTT at -103 (score 5.8)
  Shal_2698: Hypothetical protein
Operon feoA-feoB
  Site: AATTGAAAATTATTATCGTTT at -126 (score 5.7)
  feoA (Shal_2777): Ferrous iron transport protein A
  feoB (Shal_2776): Ferrous iron transport protein B
Operon Shal_1179
  Site: AATTGATAATGATTATCAATT at -44 (score 6.1)
  Shal_1179: Hypothetical inner membrane protein
Operon Shal_1861
  Site: TAATATAAACAATTATCATTT at -35 (score 5.2)
  Shal_1861: Signalling protein with EAL domain
Operon Shal_4274
  Site: AAATGATAACCATTATCATTT at -47 (score 6.3)
  Shal_4274: Conserved hypothetical inner membrane protein
Operon tonB-exbB-exbD-hmuB-hmuC-hmuD
  Site: AAATGAAAATCATTATCATTT at -207 (score 6.5)
  tonB (Shal_3400): TonB mediated energy transduction system, energy transducer component, TonB
  exbB (Shal_3401): TonB mediated energy transduction system, inner membrane component, ExbB
  exbD (Shal_3402): TonB mediated energy transduction system, inner membrane component, ExbD
  hmuB (Shal_3403): ABC hemin transporter, periplasmic ligand-binding subunit, HmuB
  hmuC (Shal_3404): ABC hemin transporter, inner membrane subunit, HmuC
  hmuD (Shal_3405): ABC hemin transporter, ATPase subunit, HmuD
Operon ftn
  Site: AAATGAAAACCATTATTATTT at -111 (score 6)
  ftn (Shal_4189): Ferritin, Ftn
Operon Shal_2220
  Site: AAATGAAAATGATTCGCATTG at -34 (score 5.6)
  Shal_2220: Two component transcriptional regulator, Winged helix family
Operon Sama_0590
  Site: AAATGAGAATGAATAGCATTA at -67 (score 5.6)
  Sama_0590 (Shal_0766): TonB-dependent receptor
Operon Sfri_2008
  Site: TGTTGATAATCATTCTCATTT at -62 (score 5.9)
  Sfri_2008 (Shal_2195): Hypothetical protein
Operon Shal_0192
  Site: AAATACGTCCCATTATCATTT at -87 (score 4.4)
  Shal_0192: Hypothetical outer membrane protein
Operon Shal_3021
  Site: TAATAAGAATCGTTATCATCT at -51 (score 5.6)
  Shal_3021: TonB-dependent receptor
Operon bfr2-bfr1
  Sites: TAGTGATAATGAAAATCACTA at -121 (score 4.3); TGTTGATATTTAACCTTATTT at -88 (score 4.3)
  bfr2 (Shal_3179): Bacterioferritin subunit 2
  bfr1 (Shal_3178): Bacterioferritin subunit 1
Operon bfd
  Site: CACTGAGAATCATTTTCATTT at -58 (score 5.5)
  bfd (Shal_3649): Bacterioferritin-associated ferredoxin
Operon mtrD-mtrE-mtrF-omcA
  Site: AAACGATAATAATTTTCAATT at -336 (score 5.7)
  mtrD (Shal_2778): Periplasmic decaheme cytochrome c, MtrD
  mtrE (Shal_2779): Outer membrane protein, MtrE
  mtrF (Shal_2780): Surface localized decaheme cytochrome c lipoprotein, MtrF
  omcA (Shal_2781): Surface localized decaheme cytochrome c lipoprotein, OmcA
Operon hmuA-huvX-Shal_3397
  Site: AAATGATAATGATTTTCATTT at -144 (score 6.5)
  hmuA (Shal_3399): TonB-dependent haem/haemoglobin receptor, HmuA
  huvX (Shal_3398): Putative heme iron utilization protein
  Shal_3397: Pyridoxamine 5'-phosphate oxidase-related putative heme iron utilization protein
Operon Shal_1257-Shal_1256-Shal_1255
  Site: GAATGGAAACGGTTCTCAATT at -96 (score 5.1)
  Shal_1257: Conserved hypothetical protein
  Shal_1256: Iron-regulated membrane protein
  Shal_1255: Conserved hypothetical inner membrane protein
Operon fbpA-fbpB-fbpC
  Site: AATTGAGAATTATTATCAGTC at -64 (score 5.4)
  fbpA (Shal_0897): ABC iron(III) transporter, periplasmic ligand-binding subunit, FbpA
  fbpB (Shal_0898): ABC iron(III) transporter, inner membrane subunit, FbpB
  fbpC (Shal_0899): ABC iron(III) transporter, ATPase subunit, FbpC
Operon Shal_4287
  Site: AAATAAAAATAGTTCTCATTT at -68 (score 6)
  Shal_4287: TonB-dependent siderophore receptor
Operon Shal_3020
  Site: AAAGGAGAATAATTCTCATTT at -42 (score 5.8)
  Shal_3020: TonB-dependent receptor
Operon Shal_3411
  Site: ATTTGATAATGATTATCATTT at -54 (score 5.9)
  Shal_3411: Coproporphyrinogen III oxidase
Operon adhC
  Site: AAATGGAATTAGTTATAATCT at -78 (score 4.8)
  adhC (Shal_3111): S-(hydroxymethyl)glutathione dehydrogenase (EC 1.1.1.284)
Operon mtrH
  Site: AGGTGAGAATAATTCTCATAA at -65 (score 5.3)
  mtrH (Shal_2783): Surface localized decaheme cytochrome c lipoprotein, MtrH

Regulon: Fur regulon
Biological process: Iron homeostasis
Effector: Iron ion, (Fe2+)
Regulator family: FUR
Regulator locus tag: Shal_2482
Regulog: Fur - Shewanellaceae
